nadifloxacin
Homo sapiens, Comparative Toxicogenomics Database, MeSH C062127

Nadifloxacin binds to protein:
- KCNH2 (PMID 34058295)
